Pathway figure: The key proteins related to the PPI-PD network obtained as common proteins with the highest score through five ranking methods
Paper: Multiple neuroprotective features of Scutellaria pinnatifida–derived small molecule. Soha Parsafar, et al. Heliyon. 2020 Aug;6(8):e04737. PMC7472859, F8
Text mining of the figure suggests these Homo sapiens genes: TH, ESR1, PTEN, MMP9, FGF2, PIK3CA, MAPK14, CXCL8, VEGFA, SNCA, ADAM10, IL6, APP, MAPK1, ALB, RPS27A, NFKB1, UBB, MAPK8, HMOX1, TLR4, AVP, GAPDH, UBC, ADRB2, CASP3, SOD2, SOD1, ACTB, GAK, CDC42, RAC1, TP53, BDNF, FAS, INS, IL10

Caption: (a) The key proteins related to the PPI-PD network obtained as common proteins with the highest score through five ranking methods. (b) PANTHER pathway of the key proteins represents the signaling pathways associated with these proteins. The circle and the rhombus indicate the proteins and the signaling pathways, respectively. The color spectrum of signaling pathways varies from red (>0.05) to green (≤0.05) based on P-value.
